Reaction: Apoaequorins (MNXM1101029) + Coelenterazines (MNXM1101041) + 3 Ca(2+) (MNXM128) + O2 (MNXM735438) = Excited-blue-fluorescent-proteins (MNXM1101150) + CO2 (MNXM13)
Not balanced or not checked.
Compounds:
- Apoaequorins (MNXM1101029; seedM:cpd36507)
- Coelenterazines (MNXM1101041; seedM:cpd36559), C20H14N3O*3, charge 0, SMILES [*]CC1=C2N=C(CC3=CC=C([*])C=C3)C(=O)N2C=C(C2=CC=C([*])C=C2)N1
- Ca(2+) (MNXM128; chebi:29108), Ca, charge 2, SMILES [Ca+2]
- O2 (MNXM735438; chebi:15379), O2, charge 0, SMILES O=O
- Excited-blue-fluorescent-proteins (MNXM1101150; seedM:cpd37097), C19H14Ca3N3O*4, charge 6, SMILES [*]CC1=C(NC(=O)CC2=CC=C([*])C=C2)N=CC(C2=CC=C([*])C=C2)=N1~[*](~[Ca+2])(~[Ca+2])~[Ca+2]
- CO2 (MNXM13; chebi:16526), CO2, charge 0, SMILES O=C=O

The same reaction in each source database:
- ModelSEED: O2 + 3 Ca2+ + Apoaequorins + Coelenterazines = CO2 + Excited-blue-fluorescent-proteins

Names: calcium-regulated photoprotein
EC numbers: 1.13.12.24 (calcium-regulated photoprotein)
Source identifiers: ModelSEED rxn48151
MetaNetX MNXR187835
